# glpEGR

Organism: Escherichia coli K-12 MG1655
Source: RegulonDB 14.5
Location: 3559848-3561823, reverse strand
Promoter sequences: the transcription start is the capital letter

Genes in order:
1. glpE (b3425): thiosulfate sulfurtransferase GlpE
2. glpG (b3424): rhomboid protease GlpG
3. glpR (b3423): DNA-binding transcriptional repressor GlpR

Transcription units:
- glpE, glpG, glpR, from promoter glpEp, start -26 from glpE, sequence atgtataacattatggcgtttatctgccgcttcgacgtaaactgtgcggtaaatttgcccActtgtttgtaaagaaagaga; activated by CRP-cyclic-AMP; ends at a mapped terminator. Weak evidence, PMID 8955387, 1846566, 31823602.
- glpG, glpR, from promoter glpGp, start -28 from glpG, sequence cctggcaacgtcagtttcccgcagaggtggcgtacggcgcgtaacgctttatactgtcccCttttgtgtggaataagcgac; ends at a mapped terminator. Weak evidence, PMID 9524241, 8955387.
- glpR, from promoter glpRp1, start -286 from glpR, sequence cgcctcggtagcggtaagctaattgtcattacgcttatcagcgccctgttaagcggctatGtgcagcaaaaattcagcggg; ends at a mapped terminator. Weak evidence, PMID 9524241, 8955387.
- glpR, from promoter glpRp2, start -151 from glpR, sequence ctacgtggcgaacgcgatccgcaaagtggcatttacctgcaacgtgggttaattatctttGcgctgatctggattgtcgcc; ends at a mapped terminator. Weak evidence, PMID 9524241, 8955387.
